Kif3a-Pard3-Prkci complex
Organism: Rattus norvegicus
Source: CORUM 5.0

Subunits:
- Kif3a
- Pard3
- Prkci